MNXR105480: Glycoside-Pentoside-Hexuronide (GPH):Cation Symporter

Reaction: 2 Na(+) (MNXM27) [side 1] + glycochenodeoxycholate (MNXM732862) [side 1] = 2 Na(+) (MNXM27) [side 2] + glycochenodeoxycholate (MNXM732862) [side 2]
Mass and charge balanced. Transport between compartments.
Compounds:
- Na(+) (MNXM27; chebi:29101), Na, charge 1, SMILES [Na+]
- glycochenodeoxycholate (MNXM732862; chebi:36252), C26H42NO5, charge -1, SMILES C[C@H](CCC(=O)NCC(=O)[O-])[C@H]1CC[C@H]2[C@@H]3[C@H](O)C[C@@H]4C[C@H](O)CC[C@]4(C)[C@H]3CC[C@]12C
EC numbers: 2.A.28.1.1

The same reaction in each source database:
- BiGG r1498 (Glycoside-Pentoside-Hexuronide (GPH):Cation Symporter): 2 Sodium [cytosol] + Chenodeoxyglycocholate [cytosol] = 2 Sodium [extracellular] + Chenodeoxyglycocholate [extracellular]
- Rhea 72059: glycochenodeoxycholate(out) + 2 Na(+)(out) = glycochenodeoxycholate(in) + 2 Na(+)(in)
